FAST kinase
Organism: Homo sapiens
Source: UniProt family, family

Members (5):
1. FASTKD1, FASTKD2, FASTKD3, FASTKD5, TBRG4